Defective AHCY causes HMAHCHD

Organism: Homo sapiens
Source: Reactome R-HSA-5578997

Part of: Metabolic disorders of biological oxidation enzymes

Adenosylhomocysteinase (AHCY) is a tetrameric, NAD+-bound, cytosolic protein that regulates all adenosylmethionine (AdoMet) dependent transmethylations by hydrolysing the feedback inhibitor adenosylhomocysteine (AdoHcy) to homocysteine (HCYS) and adenosine (Ade-Rib). Defects in AHCY cause Hypermethioninemia with S-adenosylhomocysteine hydrolase deficiency (HMAHCHD; MIM:613752), a metabolic disorder characterised by hypermethioninemia associated with failure to thrive, psychomotor retardation, facial dysmorphism with abnormal hair and teeth and myocardiopathy (Baric et al. 2004).
Evidence (PubMed): 15024124

Steps:

1. Defective AHCY does not hydrolyse AdoHcy
Adenosylhomocysteinase (AHCY) is a tetrameric, NAD+-bound, cytosolic protein that regulates all adenosylmethionine-(AdoMet) dependent transmethylations by hydrolysing the feedback inhibitor adenosylhomocysteine (AdoHcy) to homocysteine (HCYS) and adenosine (Ade-Rib) (Turner et al. 1998, Yang et al. 2003). Defects in AHCY cause Hypermethioninemia with S-adenosylhomocysteine hydrolase deficiency (HMAHCHD; MIM:613752), a metabolic disorder characterised by hypermethioninemia associated with failure to thrive, psychomotor retardation, facial dysmorphism with abnormal hair and teeth and myocardiopathy. Gene analysis revealed two mutations that can cause HMAHCHD; W112* and Y143C (Baric et al. 2004).
Failed reaction: it does not take place, and no products form. Normal inputs: H2O + SAH
Compartment: cytosol
Defective catalyst: AHCY mutants:NAD+ tetramer, lacking its normal adenosylhomocysteinase activity (EC 3.13.2.1)
Where:
  SAH = S-adenosyl-L-homocysteine zwitterion
  AHCY mutants:NAD+ tetramer = complex of 4 AHCY mutants:NAD+
  AHCY mutants:NAD+ = complex of AHCY mutants, NAD
  AHCY mutants = any of AHCY W112*, AHCY Y143C
Evidence (PubMed): 9586999, 12590576, 15024124

Participating genes (1): AHCY